Caption: Protective effects of exercise intervention against cisplatin-induced muscle atrophy. Endurance exercise enhances mitochondrial biogenesis via PGC-1α, reduces ROS and inflammation, and restores metabolic balance. Resistance exercise activates Akt/mTOR signaling, promotes protein synthesis, inhibits degradation and excessive autophagy, leading to anabolic dominance. Combined exercise exerts synergistic benefits by integrating metabolic restoration and anabolic signaling. Together, these effects preserve muscle mass and attenuate cisplatin-induced atrophy. Arrows indicate regulation: ↑ upregulation/activation; ↓ downregulation/inhibition. Blue lines represent endurance pathways, green lines resistance pathways, and purple dashed lines synergistic interactions. PGC-1α, peroxisome proliferator-activated receptor gamma coactivator 1-alpha; ROS, reactive oxygen species; Akt, protein kinase B; mTOR, mechanistic target of rapamycin
Paper: Cisplatin-Induced Skeletal Muscle Atrophy: Biomolecular Mechanisms and the Protective Role of Exercise-Induced Myokines. Miaomiao Xu, et al. Biomolecules. 2025 Nov;15(11). PMC12650690, F3
Pathway figure: Protective effects of exercise intervention against cisplatin-induced muscle atrophy
